Relations of Homo sapiens 3,4-Methylenedioxyamphetamine in Comparative Toxicogenomics Database, through Pathway Commons

3,4-Methylenedioxyamphetamine is used to produce a-Methyldopamine.